EC 1.3.99.30: phytoene desaturase (3,4-didehydrolycopene-forming)

Other names: 5-step phytoene desaturase
Class: Oxidoreductases (EC 1.-.-.-) > Acting on the CH-CH group of donors (EC 1.3.-.-) > With other acceptors (EC 1.3.99.-)
Reaction catalysed:
- 15-cis-phytoene + 5 A = all-trans-3,4-didehydrolycopene + 5 AH2
Rhea reactions: 15-cis-phytoene + 5 A = all-trans-3,4-didehydrolycopene + 5 AH2 (RHEA:30975)
Comments:
- This enzyme is involved in carotenoid biosynthesis and catalyzes up to five desaturation steps (cf. EC 1.3.99.28, EC 1.3.99.29 and EC 1.3.99.31).
Cofactors recorded on its proteins: NAD(+) (2)
Pathways recorded on its proteins:
- Carotenoid biosynthesis; lycopene biosynthesis (2)

Swiss-Prot proteins (2 in 2 organisms):
- Cercospora nicotianae (Barn spot disease fungus): PDH1 (P48537)
- Phycomyces blakesleeanus (strain ATCC 8743b / DSM 1359 / FGSC 10004 / NBRC 33097 / NRRL 1555): carB (P54982)
